Organism: Homo sapiens
Source: DisGeNet, disease

Members (5):
AKR1C1, AKR1C2, AKR1C3, HSD17B3, LHCGR

Category: Sex Differentiation Disorders